mizolastine
Cavia, Comparative Toxicogenomics Database, MeSH C076170

Effects on cell and tissue processes:
- mizolastine results in decreased neutrophil extravasation, in Respiratory System (PMID 11291777)
